# small toxic protein IbsD
KEGG ortholog K19152
Symbol: ibsD

Genes in model organisms
- Escherichia coli K-12 MG1655: ibsD
